Kv4.2-DPP10 channel complex

Organism: Homo sapiens

Subunits:
Inactive dipeptidyl peptidase 10 (DPP10, UniProt Q8N608). Promotes cell surface expression of the potassium channel KCND2 (PubMed:15454437). Modulates the activity and gating characteristics of the potassium channel KCND2 (PubMed:15454437). Has no dipeptidyl aminopeptidase activity (PubMed:12662155).
Potassium voltage-gated channel subfamily D member 2 (KCND2, UniProt Q9NZV8). Pore-forming (alpha) subunit of voltage-gated rapidly inactivating A-type potassium channels. May contribute to I(To) current in heart and I(Sa) current in neurons. Channel properties are modulated by interactions with other alpha subunits and with regulatory subunits